A drug

Properties
Formula: C2753H4303N751O911S29
Exact mass: 63387.5370
Mol weight: 63427.06
Type: Peptide
Sequence: IWELKKDVYV VELDWYPDAP GEMVVLTCDT PEEDGITWTL DQSSEVLGSG KTLTIQVKEF GDAGQYTCHK GGEVLSHSLL LLHKKEDGIW STDILKDQKE PKNKTFLRCE AKNYSGRFTC WWLTTISTDL TFSVKSSRGS SDPQGVTCGA ATLSAERVRG DNKEYEYSVE CQEDSACPAA EESLPIEVMV DAVHKLKYEN YTSSFFIRDI IKPDPPKNLQ LKPLKNSRQV EVSWEYPDTW STPHSYFSLT FCVQVQGKSK REKKDRVFTD KTSATVICRK NASISVRAQD RYYSSSWSEW ASVPCSGGGG SGGGGSGGGG SRNLPVATPD PGMFPCLHHS QNLLRAVSNM LQKARQTLEF YPCTSEEIDH EDITKDKTST VEACLPLELT KNESCLNSRE TSFITNGSCL ASRKTSFMMA LCLSSIYEDL KMYQVEFKTM NAKLLMDPKR QIFLDQNMLA VIDELMQALN FNSETVPQKS SLEEPDFYKT KIKLCILLHA FRIRAVTIDR VMSYLNASGG GGEGGGGSEE GGGGSEEGGG GSEEGGGGSE EGGGGSEEGG GGSEEGGGGS EEGGGGSEEG GGGS (Disulfide bridge: 177-395)

Efficacy
Antineoplastic

Targets
IL12RB

Pathways of the targets
Cytokine-cytokine receptor interaction (hsa04060)
JAK-STAT signaling pathway (hsa04630)
Th1 and Th2 cell differentiation (hsa04658)
Th17 cell differentiation (hsa04659)

This drug is Tolododekin alfa (USAN).
KEGG drug D13096

Classification
Target-based classification of drugs > Signaling molecules and receptors > Cytokine receptors > Interleukin receptors > IL12RB

Comment
Single-chain human interlukin-12 fused to phosphorylated aluminum-binding peptide

Cross-references
CAS: 3028474-00-9
PubChem: 508750766
